Protein lipoylation via endogenous pathway in Marinobacter nauticus (strain ATCC 700491 / DSM 11845 / VT8) (Marinobacter aquaeolei)

Class: Protein modification

Sub-pathway: protein N(6)-(lipoyl)lysine from octanoyl-[acyl-carrier-protein]
Step 1 of 2: Octanoyltransferase, gene lipB (Maqu_2408), UniProt A1U3B4, EC 2.3.1.181
  octanoyl-[ACP] + L-lysyl-[protein] = N(6)-octanoyl-L-lysyl-[protein] + holo-[ACP] + H(+) [RHEA:17665]
  Location: Cytoplasm
  Evidence for the pathway: by sequence model
Step 2 of 2: Lipoyl synthase, gene lipA (Maqu_2373), UniProt A1U380, EC 2.8.1.8
  [[Fe-S] cluster scaffold protein carrying a second [4Fe-4S](2+) cluster] + N(6)-octanoyl-L-lysyl-[protein] + 2 oxidized [2Fe-2S]-[ferredoxin] + 2 S-adenosyl-L-methionine + 4 H(+) = [[Fe-S] cluster scaffold protein] + N(6)-[(R)-dihydrolipoyl]-L-lysyl-[protein] + 4 Fe(3+) + 2 hydrogen sulfide + 2 5'-deoxyadenosine + 2 L-methionine + 2 reduced [2Fe-2S]-[ferredoxin] [RHEA:16585]
  Cofactors: [4Fe-4S] cluster
  Location: Cytoplasm
  Function: Catalyzes the radical-mediated insertion of two sulfur atoms into the C-6 and C-8 positions of the octanoyl moiety bound to the lipoyl domains of lipoate-dependent enzymes, thereby converting the octanoylated domains into lipoylated derivatives.
  Evidence for the pathway: by sequence model
